AMP biosynthesis via salvage pathway in Rhizorhabdus wittichii (strain DSM 6014 / CCUG 31198 / JCM 15750 / NBRC 105917 / EY 4224 / RW1) (Sphingomonas wittichii)

Class: Purine metabolism

Sub-pathway: AMP from ADP
Step 1 of 1: Adenylate kinase, gene adk (Swit_1332), UniProt A5V5Y1, EC 2.7.4.3
  AMP + ATP = 2 ADP [RHEA:12973]
  Location: Cytoplasm
  Evidence for the pathway: by sequence model
